A drug

Properties
  Formula: C16H15FO
  Exact mass: 242.1107
  Mol weight: 242.29

Efficacy
  Antiasthmatic

Name of this drug: Enofelast (USAN/INN)
KEGG drug D04002

Cross-references
  CAS: 127035-60-3
  PubChem: 17397997
  LigandBox: D04002
  NIKKAJI: J328.571E
